A KEGG ortholog group

Reactions catalysed
- Phenol + Oxygen + NADPH + H+ <=> Catechol + NADP+ + H2O (R00815)
- 3-Cresol + Oxygen + NADPH + H+ <=> 2,3-Dihydroxytoluene + NADP+ + H2O (R03566)

Pathways
- Toluene degradation (map00623)
- Aminobenzoate degradation (map00627)
- Microbial metabolism in diverse environments (map01120)

Functional classification
- Enzymes > 1. Oxidoreductases > 1.14  Acting on paired donors, with incorporation or reduction of molecular oxygen > 1.14.13  With NADH or NADPH as one donor, and incorporation of one atom of oxygen into the other donor > 1.14.13.7  this ortholog

This ortholog is phenol 2-monooxygenase (NADPH).
KEGG ortholog K03380
EC: 1.14.13.7

Cross-references
- COG: COG0654
- GO: 0018662

References
- Kalin M et al. Phenol hydroxylase from Trichosporon cutaneum: gene cloning, sequence analysis, and functional expression in Escherichia coli. J Bacteriol 174:7112-20 (1992) PMID:1429434
